# hypothetical protein (PA3954)

Organism: Pseudomonas aeruginosa PAO1
Location: Cytoplasmic
General function: oxidation-reduction process
Specific function: oxidoreductase activity, acting on paired donors, with incorporation or reduction of molecular oxygen